Molecular Strategies for Intensity-Dependent Olfactory Processing in Caenorhabditis elegans
Molecular Strategies for Intensity-Dependent Olfactory Processing in Caenorhabditis elegans. Hankui Cheng, et al. Front Mol Neurosci. 2021;14:748214. PMC8600271, F7

A working model of intensity-dependent olfactory encoding in C. elegans. In this model, different receptors (GPCRs) with different affinities are expressed in olfactory neurons. Gα proteins ODR-3 and GPA-3 are differentially associated with the receptors. The CNG channel TAX-2/TAX-4 is constantly open in resting state in AWB and AWC neurons. In AWC neurons, binding of IAA to its receptor mainly activates Gα ODR-3, thereby inhibiting the activity of membrane GCs ODR-1/DAF-11. Consequentially, cGMP synthesis is reduced, thereby closing cGMP-gated CNG channel TAX-2/TAX-4 and hyperpolarizing AWC. PDEs set the basal level of cGMP in AWC and modulate the kinetics of IAA-induced response. Removal of IAA relieves the inhibition of GCs and leads to depolarization of AWC. In AWB neurons, low concentrations of IAA may bind to a high affinity IAA receptor, which is associated with Gα GPA-3, thereby inhibiting PDEs and increasing cGMP. Thus, more CNG channels open and AWB neurons get depolarized. High concentrations of IAA may bind to both high and low affinity IAA receptors. When Gα ODR-3-associated low affinity receptor is activated, the activity of membrane GCs are inhibited, thereby hyperpolarizing AWB via a pathway similar to that in AWC. In addition, a high affinity IAA receptor and a low affinity IAA receptor are likely expressed in AWA and ASH neurons, respectively, which are associated with ODR-3. Activation of ODR-3 leads to closure of TRPV channel OSM-9, thereby depolarizing and activating AWA and ASH neurons. Note that the IAA receptors expressed in AWB, AWC, ASH and AWA neurons may be different.

Automatic matches of the figure's words to Caenorhabditis elegans gene names (unchecked): odr-3, gpa-3, odr-1, tax-2, daf-11, tax-4, osm-9
